aristolochene synthase (EC 4.2.3.9): catalytic mechanism

Aristolochene synthase is a fungal cyclase that catalyses the divalent metal dependent cyclisation of farnesyl diphosphate to the eremophilane sesquiterpene hydrocarbon aristolochene. Based on structural comparison, aristolochene is considered the likely parent hydrocarbon of several eremophilene toxins and bioregulators produced by a variety of filamentous fungi. It is also part of the gene cluster that mediates the biosynthesis of PR-toxin, a bicyclic sesquiterpene belonging to the eremophilane class and acting as a mycotoxin.
Reference protein: Aristolochene synthase, prx2 (Q03471) of Penicillium roqueforti
Reaction: 2-trans,6-trans-farnesyl diphosphate(3-) (CHEBI:175763) => (+)-aristolochene (CHEBI:43445) + diphosphate(3-) (CHEBI:33019)

Mechanism proposal 1 (rating 2 of 3): The cyclisation mechanism is thought to be initiated by the ionisation of the allylic diphosphate ester to the corresponding allylic cation-pyrophosphate ion pair, followed by electrophilic attack at the C10 of the distal double bond and removal of a proton form the cis-C-12 methyl group, resulting in the formation of the intermediate (S)-geracrene A. This intermediate undergoes further cyclisation by protonation at C-6 and intramolecular attack at the resultant carbocation to form the eudesmane cation. Successive 1,2 methyl migration and hydride shift followed by stereospecific deprotonation of H-8si leads to the formation of aristolochene. The observed sequence of anti-migration and syn-deprotonation takes place in a chair-boat conformation. The tight control of the substrate conformation within the enzyme active site is thought to be the main contributing factor to the enzyme's activity. The divalent metal ions (not present in the pdb 1di1) trigger the initial carbocation formation by coordinating the the diphosphate leaving group.
Step 1. Initial carbocation formation is triggered by coordination of the diphospahte leaving group to the divalent metal cation cofactors. The C10-C11 double bond initiates an electrophilic substitution at the C1, eliminating the diphosphate product.
Step 2. Lys206 deprotonates the C12, producing the neutral Germacrene A intermediate. A hydrogen bond network linking Lys206 to the bulk solvent through Asp203 and Arg200 may provide a proton shuttle from the bulk solvent.
Step 3. The C2-C3 double bond initiates an electrophilic attack on the C7, which causes the protonation of C6 from Lys206 to form the Eudesmane cation intermediate.
Step 4. Lys206 deprotonates the C8 carbon, which forms a double bond between C8 and C7. This initiates the migration of the C14 methyl from C7 to C8 and a migration of a hydride from C2 to C3 to form the Aristolochene product.
Step 5. Inferred return step. The Lys206 is likely deprotonated via a hydrogen bond network linking Lys206 to the bulk solvent through Asp203 and Arg200.
Chemical components: cyclisation, intermediate terminated, inferred reaction step, overall product formed, native state of enzyme regenerated, intramolecular electrophilic addition, dephosphorylation, overall reactant used, intramolecular electrophilic substitution, intermediate formation, proton transfer
References: Crystal Structure Determination of Aristolochene Synthase from the Blue Cheese Mold, Penicillium roqueforti * (PMID:10825154); Evidence for Differential Folding of Farnesyl Pyrophosphate in the Active Site of Aristolochene Synthase: A Single-Point Mutation Converts Aristolochene Synthase into an (E)-β-Farnesene Synthase† (PMID:12820883); Germacrene A Is a Product of the Aristolochene Synthase-Mediated Conversion of Farnesylpyrophosphate to Aristolochene (PMID:12296728); Aristolochene Synthase: Mechanistic Analysis of Active Site Residues by Site-Directed Mutagenesis (PMID:15186158); 6- and 14-Fluoro farnesyl diphosphate: mechanistic probes for the reaction catalysed by aristolochene synthase (PMID:19225680); Stereochemistry of eudesmane cation formation during catalysis by aristolochene synthase from Penicillium roqueforti (PMID:18563268)

Mechanism proposal 2 (rating 2 of 3): This alternative mechanism is highly similar to the first one, the difference being the eliminated pyrophosphate will act as the predominant general base instead of the lysine. (See the other mechanism for the majority of the references.)
Step 1. Initial carbocation formation is triggered by coordination of the diphospahte leaving group to the divalent metal cation cofactors. The C10-C11 double bond initiates an electrophilic substitution at the C1, eliminating the diphosphate product.
Step 2. The eliminated diposhphate deprotonates the C12, producing the neutral Germacrene A intermediate.
Step 3. The C2-C3 double bond initiates an electrophilic attack on the C7, which causes the protonation of C6 from diphosphate to form the Eudesmane cation intermediate.
Step 4. Hydride is transferred from C2 to C3.
Step 5. The C7 methyl group migrates from C7 to C8.
Step 6. Diphosphate deprotonates the C8 carbon, which forms a double bond between C8 and C7.
Chemical components: cyclisation, overall product formed, hydride transfer, intramolecular electrophilic addition, dephosphorylation, overall reactant used, intramolecular electrophilic substitution, proton transfer

Catalytic residues:
- Trp334 (Trp333 in PDB 1di1 chain A, CATH 1.10.600.10): electrostatic stabiliser, steric role, van der waals interaction
- Lys206 (Lys206 in PDB 1di1 chain A, CATH 1.10.600.10): hydrogen bond acceptor, hydrogen bond donor, proton acceptor, proton donor
- Tyr92 (Tyr92 in PDB 1di1 chain A, CATH 1.10.600.10): electrostatic stabiliser, steric role, van der waals interaction
- Phe112 (Phe112 in PDB 1di1 chain A, CATH 1.10.600.10): electrostatic stabiliser, steric role, van der waals interaction
- Phe178 (Phe178 in PDB 1di1 chain A, CATH 1.10.600.10): electrostatic stabiliser, steric role, van der waals interaction
